Ortholog: sulfonate transport system ATP-binding protein
KEGG ortholog K15555
Symbol: ssuB
EC: 7.6.2.14

## Pathways
  Sulfur metabolism (map00920)
  ABC transporters (map02010)

## Functional classification
  KEGG Orthology (KO) > Brite Hierarchies > Protein families: signaling and cellular processes > Transporters
  Enzymes > 7. Translocases > 7.6  Catalysing the translocation of other compounds > 7.6.2  Linked to the hydrolysis of a nucleoside triphosphate > 7.6.2.14  ABC-type aliphatic sulfonate transporter
  Transporters > ABC transporters, prokaryotic type > Mineral and organic ion transporters > Sulfonate transporter

## Genes in model organisms
  Escherichia coli K-12 MG1655: ssuB
  Bacillus subtilis subsp. subtilis 168: ssuB
  Pseudomonas aeruginosa PAO1: PA0184, PA2294, PA2308, PA3442, PA3447

## Cross-references
  COG: COG1116
  TC: 3.A.1.17.2

## References
  Endoh T et al. Characterization and identification of genes essential for dimethyl sulfide utilization in Pseudomonas putida strain DS1. Appl Microbiol Biotechnol 62:83-91 (2003) doi:10.1007/s00253-003-1233-7
  Eichhorn E et al. Deletion analysis of the Escherichia coli taurine and alkanesulfonate transport systems. J Bacteriol 182:2687-95 (2000) doi:10.1128/JB.182.10.2687-2695.2000
